Xanthosine phosphorylase (xapA, b2407, UniProt P45563)

Organism: Escherichia coli K-12 MG1655
EC: 2.4.2.1
General function: Involved in purine-nucleoside phosphorylase activity
Specific function: The nucleoside phosphorylases catalyze the phosphorolytic breakdown of the N-glycosidic bond in the nucleoside molecule, with the formation of the corresponding free bases and pentose-1-phosphate. This protein can degrade all purine nucleosides except adenosine and deoxyadenosine

Reactions
Xanthosine + Phosphate <=> Xanthine + alpha-D-Ribose 1-phosphate

Metabolites
Deoxyguanosine; Deoxyinosine; Deoxyribose 1-phosphate; Guanine; Guanosine; Hypoxanthine; Inosine; Phosphate; Ribose-1-phosphate; Xanthine; Xanthosine

Gene Ontology
Function: catalytic activity; purine-nucleoside phosphorylase activity; transferase activity; transferase activity, transferring glycosyl groups; transferase activity, transferring pentosyl groups
Process: cellular nitrogen compound metabolic process; metabolic process; nitrogen compound metabolic process; nucleobase, nucleoside and nucleotide metabolic process; nucleobase, nucleoside, nucleotide and nucleic acid metabolic process; nucleoside metabolic process

References
PMID 9278503, PMID 16738553, PMID 7559336, PMID 9205837